MNXR99279: Beta oxidation of fatty acid

Reaction: NADH (MNXM10) + acetyl-CoA (MNXM1104266) + C10:2 fatty acyl-coa, derived from C18:3 (MNXM163330) = C12:3 fatty acyl-coa, derived from C18:3 (MNXM163332) + CoA (MNXM727276) + NAD(+) (MNXM8) + H2O (WATER)
Not balanced or not checked.
Compounds:
- NADH (MNXM10; chebi:57945), C21H27N7O14P2, charge -2, SMILES NC(=O)C1=CN([C@@H]2O[C@H](COP(=O)([O-])OP(=O)([O-])OC[C@H]3O[C@@H](N4C=NC5=C4N=CN=C5N)[C@H](O)[C@@H]3O)[C@@H](O)[C@H]2O)C=CC1
- acetyl-CoA (MNXM1104266; chebi:57288), C23H34N7O17P3S, charge -4, SMILES CC(=O)SCCNC(=O)CCNC(=O)[C@H](O)C(C)(C)COP(=O)([O-])OP(=O)([O-])OC[C@H]1O[C@@H](N2C=NC3=C2N=CN=C3N)[C@H](O)[C@@H]1OP(=O)([O-])[O-]
- C10:2 fatty acyl-coa, derived from C18:3 (MNXM163330; biggM:c102_4Z_7Zcoa)
- C12:3 fatty acyl-coa, derived from C18:3 (MNXM163332; biggM:c123_3Z_6Z_9Zcoa)
- CoA (MNXM727276; chebi:57287), C21H32N7O16P3S, charge -4, SMILES CC(C)(COP(=O)([O-])OP(=O)([O-])OC[C@H]1O[C@@H](N2C=NC3=C2N=CN=C3N)[C@H](O)[C@@H]1OP(=O)([O-])[O-])[C@@H](O)C(=O)NCCC(=O)NCCS
- NAD(+) (MNXM8; chebi:57540), C21H26N7O14P2, charge -1, SMILES NC(=O)C1=CC=C[N+]([C@@H]2O[C@H](COP(=O)([O-])OP(=O)([O-])OC[C@H]3O[C@@H](N4C=NC5=C4N=CN=C5N)[C@H](O)[C@@H]3O)[C@@H](O)[C@H]2O)=C1
- H2O (WATER; mnx:WATER), H2O, charge 0, SMILES [H]O[H]

The same reaction in each source database:
- BiGG FAOXC123_3Z_6Z_9Zm (Beta oxidation of fatty acid): Acetyl-CoA + H+ + Nicotinamide adenine dinucleotide - reduced + C10:2 fatty acyl-coa, derived from C18:3 = Coenzyme A + H2O H2O + Nicotinamide adenine dinucleotide + C12:3 fatty acyl-coa, derived from C18:3
- BiGG FAOXC123_3Z_6Z_9Zx (Beta oxidation of fatty acid): Acetyl-CoA + H+ + Nicotinamide adenine dinucleotide - reduced + C10:2 fatty acyl-coa, derived from C18:3 = Coenzyme A + H2O H2O + Nicotinamide adenine dinucleotide + C12:3 fatty acyl-coa, derived from C18:3
